RHEA:74323: O-3-hydroxybutanoyl-(R)-carnitine(in) = O-3-hydroxybutanoyl-(R)-carnitine(out)

Participants:
- O-3-hydroxybutanoyl-(R)-carnitine [(R)-3-hydroxybutyrylcarnitine] (inside): CHEBI:84842; formula C11H21NO5, charge 0; SMILES CC(O)CC(=O)O[C@H](CC(=O)[O-])C[N+](C)(C)C
- O-3-hydroxybutanoyl-(R)-carnitine [(R)-3-hydroxybutyrylcarnitine] (outside): CHEBI:84842; formula C11H21NO5, charge 0; SMILES CC(O)CC(=O)O[C@H](CC(=O)[O-])C[N+](C)(C)C
Reaction SMILES (left to right): CC(O)CC(=O)O[C@H](CC(=O)[O-])C[N+](C)(C)C>>CC(O)CC(=O)O[C@H](CC(=O)[O-])C[N+](C)(C)C
Status: approved, transport across a membrane, chemically balanced.
Specific form of: an O-acyl-(R)-carnitine(in) = an O-acyl-(R)-carnitine(out) (RHEA:74347)

Enzymes curated in Swiss-Prot (5 proteins, 5 organisms):
- Mus musculus (Mouse): Slc22a1, Solute carrier family 22 member 1 (O08966; experimental; PMID:34040533)
- Bos taurus (Bovine): SLC22A1, Solute carrier family 22 member 1 (A7MBE0; by similarity)
- Oryctolagus cuniculus (Rabbit): SLC22A1, Solute carrier family 22 member 1 (O77504; by similarity)
- Rattus norvegicus (Rat): Slc22a1, Solute carrier family 22 member 1 (Q63089; by similarity)
- Sus scrofa (Pig): SLC22A1, Solute carrier family 22 member 1 (Q863T6; by similarity)

Literature: PMID:34040533
